glycerol degradation V

Source: MetaCyc pathway diagram

Processes:
1. NAD+ + glycerol <=> dihydroxyacetone + NADH + H+
   catalysed by: GldA (needs or is activated by ammonium, K+, Rb+) (inhibited by Ca2+, o-phenanthroline, N-ethylmaleimide, 8-hydroxyquinoline, Cu2+); glycerol dehydrogenase (needs or is activated by ammonium) (inhibited by iodoacetamide, N-ethylmaleimide, dithioerythritol, EDTA, 2-mercaptoethanol); DhaD (needs or is activated by Mn2+) (inhibited by Zn2+)
2. dihydroxyacetone + phosphoenolpyruvate => DHAP + pyruvate
   catalysed by: DHAK (DhaM, DhaL, DhaK)

Identifier: GLYCEROLMETAB-PWY
